1 reaction in ModelSEED biochemistry, ordered through shared intermediates.

1. rxn42401 | unnamed reaction | 2 H+ + CoM + HTP + 2 Reduced-ferredoxins <=> CoM-S-S-CoB + 2 H2 + 2 Oxidized-ferredoxins | EC 1.8.98.5

These steps belong to the MetaCyc pathway coenzyme B/coenzyme M regeneration IV (H2-dependent).
Classes: Coenzyme B/Coenzyme M Regeneration; Cofactor, Prosthetic Group, Electron Carrier, and Vitamin Biosynthesis